A human gene variant entry

[Variations]
mutations; OmimVar: 601570

[Networks]
WNT signaling (nt06505)

[Diseases]
Fuhrmann syndrome (H00846)
Al-Awadi/Raas-Rothschild syndrome (H00847)

Name of this variant: WNT7A mutation
KEGG variant 7476v1, Homo sapiens
Type: Loss of function
Gene: WNT7A  Wnt family member 7A

[References]
Martinez-Gil N et al. Wnt Pathway Extracellular Components and Their Essential Roles in Bone Homeostasis. Genes (Basel) 13:138 (2022) PMID:35052478
